MNXR204617: reaction in the MetaNetX namespace

Reaction: L-adenosylselenomethionine + DNA = DNA 5-methylcytosine + Se-Adenosyl-L-selenohomocysteine
Not balanced or not checked.
Compounds:
- L-adenosylselenomethionine (MNXM1104411; chebi:62227), C15H23N6O5Se, charge 1, SMILES C[Se+](CC[C@H]([NH3+])C(=O)[O-])C[C@H]1O[C@@H](N2C=NC3=C2N=CN=C3N)[C@H](O)[C@@H]1O
- DNA (MNXM1563956; vmhM:dna), C15H25O13P2*3, charge 0, SMILES [*][C@H]1C[C@H](OP(=O)(O)OC[C@H]2O[C@@H]([*])C[C@@H]2OP(=O)(O)OC[C@H]2O[C@@H]([*])C[C@@H]2O)[C@@H](CO)O1
- DNA 5-methylcytosine (MNXM1563957; vmhM:dna5mtc), C20H32N3O17P3*2, charge 0, SMILES [*][C@H]1C[C@H](OP(=O)(O)OC[C@H]2O[C@@H](N3C=C(C)C(N)=NC3=O)C[C@@H]2OP(=O)(O)OC[C@H]2O[C@@H]([*])C[C@@H]2O)[C@@H](COP(=O)(O)O)O1
- Se-Adenosyl-L-selenohomocysteine (MNXM730741; sabiorkM:8066), C14H20N6O5Se, charge 0, SMILES NC1=C2N=CN([C@H]3O[C@H](C[Se]CCC(N)C(=O)O)[C@@H](O)[C@H]3O)C2=NC=N1

The same reaction in each source database:
- VMH DNAMTSEn: DNA + Se-Adenosylselenomethionine => h + DNA 5-methylcytosine + Se-Adenosylselenohomocysteine
